Relations of Homo sapiens ASB8 in PhosphoSitePlus, through Pathway Commons

ASB8 has its phosphorylation controlled by IKBKB [PMID 31009856]; IKBKE [PMID 32298923]; TBK1 [PMID 32298923].